1,2-Dianteisoheptadecanoyl-sn-glycerol (cpd15702) in ModelSEED biochemistry

formula C37H72O5, charge 0, mass 596.0

Formed in:
- H2O + 1,2-dianteisoheptadecanoyl-sn-glycerol 3-phosphate <=> Phosphate + H+ + 1,2-Dianteisoheptadecanoyl-sn-glycerol (rxn10239, EC 3.1.3.4)
Consumed in:
- ATP + 1,2-Dianteisoheptadecanoyl-sn-glycerol <=> ADP + 1,2-dianteisoheptadecanoyl-sn-glycerol 3-phosphate (rxn10254, EC 2.7.1.107)
- UDP-glucose + 1,2-Dianteisoheptadecanoyl-sn-glycerol <=> UDP + H+ + Monoglucosyl-1,2 dianteisoheptadecanoylglycerol (rxn10284)